Itga1-Itgb1-Tgm2 complex
Rattus norvegicus, CORUM

Synonyms: integrin complex
Functions: protein binding; cell adhesion
Purification: coimmunoprecipitation
Reference: PMID 10684262

Subunits (3):
- Itga1 (integrin subunit alpha 1): Integrin alpha-1 
- Itgb1 (integrin subunit beta 1): Integrin beta-1 
- Tgm2 (transglutaminase 2): Transglutaminase 2, C polypeptide
